phytochelatins biosynthesis

Organisms with evidence: Saccharomyces cerevisiae, Lotus japonicus, Pteris vittata, Triticum aestivum, Arabidopsis thaliana
Source: MetaCyc

Reactions in order:
1. a phytochelatin + glutathione => a phytochelatin + glycine (EC 2.3.2.15; 2.3.2.15-RXN)
   enzyme: phytochelatin synthase [Saccharomyces cerevisiae], encoded by CPC (YBR139W); located in storage vacuole
   enzyme: glutathione gamma-glutamylcysteinyltransferase [Lotus japonicus], encoded by PCS1 (Q2TSC7)
   enzyme: phytochelatin synthase [Saccharomyces cerevisiae], encoded by PRC1 (YMR297W); located in extracellular space, storage vacuole
   enzyme: phytochelatin synthase [Pteris vittata], encoded by PCS1 (Q4QY91)
   enzyme: glutathione gamma-glutamylcysteinyltransferase [Triticum aestivum], encoded by PCS1 (Q9SWW5)
   enzyme: phytochelatin synthase [Arabidopsis thaliana], encoded by PCS1 (At5g44070)

Genes (3): CPC, PCS1, PRC1

Identifier: PWY-6745
Synonyms: biosynthesis of heavy metal-binding ligands
Pathway class: Detoxification
Expected taxonomic range: Embryophyta
